# F4-Neuroprostane (4-series)
KEGG compound C13818

## Properties
- Formula: C22H34O5
- Exact mass: 378.2406
- Mol weight: 378.50

## Classification
- Lipids > FA  Fatty acyls > FA04 Docosanoids > FA0401 Neuroprostanes

## Cross-references
- PubChem: 854063
- ChEBI: 34751
- LIPIDMAPS: LMFA04010008
- J-GLOBAL: J2.023.926C
